4,4',4''-(4-propyl-((1)H)-pyrazole-1,3,5-triyl) tris-phenol
Ovis aries, Comparative Toxicogenomics Database, MeSH C486184

Interactions in context:
- 1,3-bis(4-hydroxyphenyl)-4-methyl-5-(4-(2-piperidinylethoxy)phenol)-1H-pyrazole inhibits the reaction [4,4',4''-(4-propyl-((1)H)-pyrazole-1,3,5-triyl) tris-phenol promotes the reaction [FSHB protein results in increased abundance of Progesterone]] (PMID 18511507)
- 4,4',4''-(4-propyl-((1)H)-pyrazole-1,3,5-triyl) tris-phenol promotes the reaction [FSHB protein results in increased abundance of Progesterone] (PMID 18511507)
